Model for Fgf18 regulation of long bone growth
Coordination of chondrogenesis and osteogenesis by fibroblast growth factor 18. Zhonghao Liu, et al. Genes Dev. 2002 Apr 1;16(7):859-869. PMC186326, F7

Model for Fgf18 regulation of long bone growth. In a linear model of chondrogenesis, chondrocytes sequentially develop through reserve (R), proliferating (P), prehypertrophic (PH), and hypertrophic (H) stages. The rectangles indicate the relative expression domains of signaling molecules in the growth plate. Previous studies show that FGFR3 inhibits (1) chondrocyte proliferation, (2) chondrocyte differentiation, and (3) Ihh expression in prehypertrophic chondrocytes (). Fgf18 is expressed in the perichondrium and is proposed to activate FGFR3 signaling in proliferating and prehypertrophic chondrocytes (green arrow). FGF18 may also signal to FGFR1 in hypertrophic chondrocytes and FGFR2 in the perichondrium and in trabecular bone. Decreased IHH signaling through Patched (PTC) and Smoothened (SMO) results in decreased PTHrP expression in the periarticular perichondrium and signaling to the PTHrP receptor (PTHrP-R) in prehypertrophic chondrocytes. PTHrP-R signaling delays chondrocyte maturation. FGF18 could inhibit chondrocyte proliferation either directly through the action of FGFR3 in proliferating chondrocytes or indirectly by repressing the Ihh–Patched–PTHrP signaling pathway. Contrary to its function in chondrogenesis, FGF18 positively regulates osteogenesis. In a linear model of osteogenesis, mesenchymal cells (MC) develop into osteogenic progenitor cells (OP), which express Cbfa1. OP cells then differentiate into mature osteoblasts (OB) which eventually become entrapped in bone as osteocytes (OC). In cortical bone, FGF18 promotes osteoblast maturation/proliferation, but has no effect on the formation of the osteoprogenitor cell population. This suggests that FGF signaling affects differentiation of the committed osteoprogenitor cell. The delayed formation of trabecular bone suggests that FGF18 signals directly through FGFR1 or indirectly through other factors to regulate ossification of hypertrophic chondrocytes. FGF18 signaling to FGFR3 in proliferating chondrocytes and potentially to FGFR2 in the perichondrium/periosteum or FGFR1 in hypertrophic chondrocytes places FGF18 in a position to coordinate rates of growth and differentiation in developing bone.

Possible Homo sapiens genes, matched automatically to the figure's text: FGFR1, FGFR3, FGFR2, IHH, SMO, FGF18
